Mechanisms for iron-dependent and iron-independent IRP2 regulation
Mammalian iron metabolism and its control by iron regulatory proteins. Cole P. Anderson, et al. Biochim Biophys Acta. ;1823(9):1468-1483. PMC3675657, Fig. 7

Mechanisms for iron-dependent and iron-independent IRP2 regulation. Iron-dependent degradation: when iron and oxygen are high, the FBXL5 hemerythrin-domain binds iron and leads to a conformational change that increases FBXL5 stability. FBXL5 binds to IRP2 and FBXL5-IRP2 associates with SKP1–CUL1 complex, catalyzing the ubiquitination and proteasomal degradation of IRP2. When iron or oxygen is limited, FBXL5 is destabilized and targeted for degradation by an unidentified E3 ligase. IRP2 iron-independent pathway: IRP2 is phosphorylated by cyclin-dependent kinase 1(CDK1/cyclinB1) during G2/M and dephosphorylated by CDC14A at the end of mitosis. S157 phosphorylation is independent of iron and is associated with reduced RNA binding activity. Non-phosphorylated and phosphorylated IRP2 are subjected to FBXL5 iron-mediated degradation.Modified from Wallander et al. [].

Possible Homo sapiens genes, matched automatically to the figure's text: RBX1, CUL1, CDK1, SKP1, CDC14A, FBXL5
